2-Oxocarboxylic acid metabolism in Corynebacterium striatum
Subsystem of iCstr1116FB23 (BioModels MODEL2304270004), a genome-scale metabolic model of Corynebacterium striatum. It holds 27 reactions and 25 genes.

reaction | equation | compartment | EC | gene rule | PMID
ACODA: Acetylornithine deacetylase | N2-Acetyl-L-ornithine + H2O -> Acetate + L Ornithine | default | 3.5.1.14, 3.5.1.16 | I6I73_03960 or I6I73_10865 or I6I73_04865 | -
ORNTAC: Ornithine transacetylase | N2-Acetyl-L-ornithine + L-Glutamate <-> N-Acetyl-L-glutamate + L Ornithine | default | 2.3.1.35 | I6I73_01020 | -
ACGK: Acetylglutamate kinase | N-Acetyl-L-glutamate + ATP -> N-Acetyl-L-glutamyl 5-phosphate + ADP | default | 2.7.2.8 | I6I73_01025 | -
AGPR: N-acetyl-g-glutamyl-phosphate reductase | N-Acetyl-L-glutamate 5-semialdehyde + Nicotinamide adenine dinucleotide phosphate + Phosphate <-> N-Acetyl-L-glutamyl 5-phosphate + H+ + Nicotinamide adenine dinucleotide phosphate - reduced | default | 1.2.1.38 | I6I73_01015 | -
ASAD: Aspartate-semialdehyde dehydrogenase | L-Aspartate 4-semialdehyde + Nicotinamide adenine dinucleotide phosphate + Phosphate <-> 4-Phospho-L-aspartate + H+ + Nicotinamide adenine dinucleotide phosphate - reduced | default | 1.2.1.11 | I6I73_06690 | -
ASPK: Aspartate kinase | L-Aspartate + ATP <-> 4-Phospho-L-aspartate + ADP | default | 2.7.2.4 | I6I73_06695 | -
DHAD1: Dihydroxy-acid dehydratase (2,3-dihydroxy-3-methylbutanoate) | (R)-2,3-Dihydroxy-3-methylbutanoate -> 3-Methyl-2-oxobutanoate + H2O | default | 4.2.1.9 | I6I73_02070 | -
IPPS: 2-isopropylmalate synthase | 3-Methyl-2-oxobutanoate + Acetyl-CoA + H2O -> 3-Carboxy-3-hydroxy-4-methylpentanoate + Coenzyme A + H+ | default | 2.3.3.13 | I6I73_06710 | -
IPPMIb: 2-isopropylmalate hydratase | 2-Isopropylmaleate + H2O <-> 3-Carboxy-3-hydroxy-4-methylpentanoate | default | 4.2.1.33 | I6I73_01905 and I6I73_01910 | -
VALTA: Valine transaminase | 2-Oxoglutarate + L-Valine <-> 3-Methyl-2-oxobutanoate + L-Glutamate | default | 2.6.1.42, 2.6.1.6 | I6I73_11460 | -
ACGS: N-acetylglutamate synthase | Acetyl-CoA + L-Glutamate -> N-Acetyl-L-glutamate + Coenzyme A + H+ | default | 2.3.1.1 | - | -
ACOTA: Acetylornithine transaminase | N2-Acetyl-L-ornithine + 2-Oxoglutarate <-> N-Acetyl-L-glutamate 5-semialdehyde + L-Glutamate | default | 2.6.1.11 | I6I73_01030 | -
ALATA_L: L-alanine transaminase | 2-Oxoglutarate + L-Alanine <-> L-Glutamate + Pyruvate | default | 2.6.1.2 | I6I73_02805 | -
ASPTA: Aspartate transaminase | 2-Oxoglutarate + L-Aspartate <-> L-Glutamate + Oxaloacetate | default | 2.6.1.1 | I6I73_09020 | -
ILETA: Isoleucine transaminase | 2-Oxoglutarate + L-Isoleucine <-> (S)-3-Methyl-2-oxopentanoate + L-Glutamate | default | 2.6.1.42 | I6I73_11460 | -
LEUTA: Leucine transaminase | 2-Oxoglutarate + L-Leucine <-> 4-Methyl-2-oxopentanoate + L-Glutamate | default | 2.6.1.42, 2.6.1.6, 2.6.1.67 | I6I73_11460 | -
PHETA1: Phenylalanine transaminase | 2-Oxoglutarate + L-Phenylalanine <-> L-Glutamate + Phenylpyruvate | default | 2.6.1.1, 2.6.1.5, 2.6.1.57, 2.6.1.9 | I6I73_09020 or I6I73_05035 | -
TYRTA: Tyrosine transaminase | 2-Oxoglutarate + L-Tyrosine <-> 3-(4-Hydroxyphenyl)pyruvate + L-Glutamate | default | 2.6.1.1, 2.6.1.5, 2.6.1.57, 2.6.1.9 | I6I73_09020 or I6I73_05035 | -
CS: Citrate synthase | Acetyl-CoA + H2O + Oxaloacetate -> Citrate + Coenzyme A + H+ | default | 2.3.3.1, 2.3.3.16, 2.3.3.3 | I6I73_03830 | -
ACONT: Aconitate hydratase | Citrate <-> Isocitrate | default | 4.2.1.3 | I6I73_01530 | -
ICDHyr: Isocitrate dehydrogenase (NADP) | Isocitrate + Nicotinamide adenine dinucleotide phosphate <-> 2-Oxoglutarate + CO2 + Nicotinamide adenine dinucleotide phosphate - reduced | default | 1.1.1.42 | I6I73_04995 or I6I73_04970 | -
ACHBS: 2-aceto-2-hydroxybutanoate synthase | 2-Oxobutanoate + H+ + Pyruvate -> (S)-2-Aceto-2-hydroxybutanoate + CO2 | default | 2.2.1.6 | I6I73_02055 or I6I73_02060 or I6I73_04325 | -
ACLS: Acetolactate synthase | H+ + 2 Pyruvate -> (S)-2-Acetolactate + CO2 | default | 2.2.1.6 | I6I73_04325 or (I6I73_02055 and I6I73_02060) | -
DHAD2: Dihydroxy-acid dehydratase (2,3-dihydroxy-3-methylpentanoate) | (R)-2,3-Dihydroxy-3-methylpentanoate -> (S)-3-Methyl-2-oxopentanoate + H2O | default | 4.2.1.9 | I6I73_02070 | -
IPMD: 3-isopropylmalate dehydrogenase | 3-Carboxy-2-hydroxy-4-methylpentanoate + Nicotinamide adenine dinucleotide -> 3-Carboxy-4-methyl-2-oxopentanoate + H+ + Nicotinamide adenine dinucleotide - reduced | default | 1.1.1.85 | I6I73_02025 | -
OMCDC: 2-Oxo-4-methyl-3-carboxypentanoate decarboxylation | 3-Carboxy-4-methyl-2-oxopentanoate + H+ -> 4-Methyl-2-oxopentanoate + CO2 | default | 1.1.1.85 | none (spontaneous) | -
IPPMIa: 3-isopropylmalate dehydratase | 3-Carboxy-2-hydroxy-4-methylpentanoate <-> 2-Isopropylmaleate + H2O | default | 4.2.1.33 | I6I73_01905 and I6I73_01910 | -

Genes: I6I73_01025, I6I73_02055, I6I73_02060, I6I73_04325, I6I73_03960, I6I73_10865, I6I73_04865, I6I73_01530, I6I73_01030, I6I73_01015, I6I73_02805, I6I73_06690, I6I73_06695, I6I73_09020, I6I73_03830, I6I73_02070, I6I73_04995, I6I73_04970, I6I73_11460, I6I73_02025, I6I73_01905, I6I73_01910, I6I73_06710, I6I73_01020, I6I73_05035